Reaction: H2O + H-Arg-7-amino-4-methylcoumarin <-> Arginine + 7-Amino-4-methylcoumarin (SABIO-RK)
MetaNetX Reaction: MNXR131839

Sus scrofa: cathepsin H (EC 3.4.22.16), CTSH (O46427). Source: Recombinant human cathepsin H lacking the mini chain is an endopeptidase (PMID 14621998).
  - H2O + H-Arg-7-amino-4-methylcoumarin => 7-Amino-4-methylcoumarin + Arginine; pH 6.5, 25 °C; kcat/Km(H-Arg-7-amino-4-methylcoumarin) 8e+04 M^-1 s^-1, Km(H-Arg-7-amino-4-methylcoumarin) 0.0001 M, kcat 8 s^-1